SHC-mediated signalling
Signed pathway graph from Reactome. Organism: Homo sapiens.
Genes (2): GRB2, SHC1

GTP activates or gives rise to (+) p21 RAS:GTP; GDP
p21 RAS:GDP activates or gives rise to (+) p21 RAS:GTP; GDP
GRB2:SOS:Phospho-SHC is a complex of SHC1, GRB2:SOS
GRB2:SOS:Phospho-SHC activates or gives rise to (+) GDP